LINC01422 (Homo sapiens): relations recorded in Comparative Toxicogenomics Database

LINC01422 is affected by aristolochic acid A [PMID 33212167].